VWDE (Homo sapiens): relations recorded in Comparative Toxicogenomics Database
Pathway Commons computed the links between genes from records about chemicals. Many just mean that two genes share a chemical or a treatment in the cited papers.

VWDE has its expression controlled by NOG [PMID 27188386].
VWDE is affected by aflatoxin B1 [PMID 27153756]; aldehyde [PMID 25014914]; aristolochic acid A [PMID 33212167]; benzo[a]pyrene [PMID 22316170, 27901495]; bisphenol A [PMID 31601247]; bisphenol F [PMID 31601247]; carbamazepine [PMID 25979313]; cyclosporin A [PMID 20106945]; dorsomorphin [PMID 27188386]; fulvestrant [PMID 31601247]; hydroquinone [PMID 31256213]; methylmercury chloride [PMID 28001369]; phenylmercury acetate [PMID 26272509, 27188386]; potassium chromate [PMID 22714537]; sodium arsenite [PMID 22714537]; temozolomide [PMID 31758290]; trichostatin A [PMID 24935251, 26272509]; triclosan [PMID 30510588]; valproic acid [PMID 24383497, 24935251, 26272509, 27188386, 28001369].